Organism: Desulfatibacillum aliphaticivorans

Sub-pathway: 5-amino-1-(5-phospho-D-ribosyl)imidazole from N(2)-formyl-N(1)-(5-phospho-D-ribosyl)glycinamide
Step 2 of 2: Phosphoribosylformylglycinamidine cyclo-ligase, gene purM (Dalk_0709), UniProt B8FJY6, EC 6.3.3.1
  2-formamido-N(1)-(5-O-phospho-beta-D-ribosyl)acetamidine + ATP = 5-amino-1-(5-phospho-beta-D-ribosyl)imidazole + ADP + phosphate + H(+) [RHEA:23032]
  Location: Cytoplasm
  Evidence for the pathway: by sequence model

Sub-pathway: 5-amino-1-(5-phospho-D-ribosyl)imidazole-4-carboxamide from 5-amino-1-(5-phospho-D-ribosyl)imidazole-4-carboxylate
Step 1 of 2: Phosphoribosylaminoimidazole-succinocarboxamide synthase, gene purC (Dalk_0912), UniProt B8FI50, EC 6.3.2.6
  5-amino-1-(5-phospho-D-ribosyl)imidazole-4-carboxylate + L-aspartate + ATP = (2S)-2-[5-amino-1-(5-phospho-beta-D-ribosyl)imidazole-4-carboxamido]succinate + ADP + phosphate + 2 H(+) [RHEA:22628]
  Evidence for the pathway: by sequence model

Pathway: IMP biosynthesis via de novo pathway (purine metabolism) in Desulfatibacillum aliphaticivorans.
